Reteplase Action Pathway
Source: PathBank, through Pathway Commons. Organism: Homo sapiens.
The pairs below are inferred automatically from reactions and complexes. Any citations are for those, not for the pair itself.

Network:
Each of F13A1, F13B changes the state of FGA, FGB, FGG.
vitamin K epoxide is consumed under control of GGCX; VKORC1 [PMID 23928358, 29581108].
vitamin K epoxide is used to produce phylloquinone.
Each of GGCX, VKORC1 controls production of phylloquinone.
Found in complexes with one another: FGA, FGB, FGG [PMID 19296670].
Found in complexes with one another: F13A1, F13B [PMID 12524220, 14681455, 27363989].
Found in complexes with one another: F3, F7 [PMID 7662667, 12787023].
Found in complexes with one another: F8, F9.

Genes (11): F13A1, F13B, F3, F7, F8, F9, FGA, FGB, FGG, GGCX, VKORC1
Small molecules (2): phylloquinone; vitamin K epoxide